Diazepam
Danio rerio, Comparative Toxicogenomics Database, MeSH D003975

Effects on cell and tissue processes:
- Diazepam inhibits the reaction [Pentylenetetrazole affects locomotory behavior] (PMID 31811871)
- Diazepam inhibits the reaction [Picrotoxin affects locomotory behavior] (PMID 31811871)
- Diazepam inhibits the reaction [tetramethylenedisulfotetramine affects locomotory behavior] (PMID 31811871)
